2-all-trans-heptaprenylphenol + NADPH + O2 + H(+) = 3-(all-trans-heptaprenyl)benzene-1,2-diol + NADP(+) + H2O
Rhea reaction RHEA:56120

Left side:
- 2-all-trans-heptaprenylphenol: CHEBI:84509; formula C41H62O, charge 0; SMILES CC(C)=CCC/C(C)=C/CC/C(C)=C/CC/C(C)=C/CC/C(C)=C/CC/C(C)=C/CC/C(C)=C/Cc1ccccc1O
- NADPH [NADPH(4−)]: CHEBI:57783; formula C21H26N7O17P3, charge -4; SMILES NC(=O)C1=CN([C@@H]2O[C@H](COP(=O)([O-])OP(=O)([O-])OC[C@H]3O[C@@H](n4cnc5c(N)ncnc54)[C@H](OP(=O)([O-])[O-])[C@@H]3O)[C@@H](O)[C@H]2O)C=CC1
- O2 [dioxygen]: CHEBI:15379; formula O2, charge 0; SMILES O=O
- H(+) [hydron]: CHEBI:15378; formula H, charge 1; SMILES [H+]
Right side:
- 3-(all-trans-heptaprenyl)benzene-1,2-diol: CHEBI:84516; formula C41H62O2, charge 0; SMILES CC(C)=CCC/C(C)=C/CC/C(C)=C/CC/C(C)=C/CC/C(C)=C/CC/C(C)=C/CC/C(C)=C/Cc1cccc(O)c1O
- NADP(+) [NADP(3−)]: CHEBI:58349; formula C21H25N7O17P3, charge -3; SMILES NC(=O)c1ccc[n+]([C@@H]2O[C@H](COP(=O)([O-])OP(=O)([O-])OC[C@H]3O[C@@H](n4cnc5c(N)ncnc54)[C@H](OP(=O)([O-])[O-])[C@@H]3O)[C@@H](O)[C@H]2O)c1
- H2O [water]: CHEBI:15377; formula H2O, charge 0; SMILES O
Reaction SMILES (left to right): CC(C)=CCC/C(C)=C/CC/C(C)=C/CC/C(C)=C/CC/C(C)=C/CC/C(C)=C/CC/C(C)=C/CC1=CC=CC=C1O.NC(=O)C1=CN([C@@H]2O[C@H](COP(=O)([O-])OP(=O)([O-])OC[C@H]3O[C@@H](N4C=NC5=C4N=CN=C5N)[C@H](OP(=O)([O-])[O-])[C@@H]3O)[C@@H](O)[C@H]2O)C=CC1.O=O.[H+]>>CC(C)=CCC/C(C)=C/CC/C(C)=C/CC/C(C)=C/CC/C(C)=C/CC/C(C)=C/CC/C(C)=C/CC1=CC=CC(O)=C1O.NC(=O)C1=CC=C[N+]([C@@H]2O[C@H](COP(=O)([O-])OP(=O)([O-])OC[C@H]3O[C@@H](N4C=NC5=C4N=CN=C5N)[C@H](OP(=O)([O-])[O-])[C@@H]3O)[C@@H](O)[C@H]2O)=C1.[H]O[H]
Status: approved, chemically balanced.
Gene Ontology function: GO:0019168 2-polyprenylphenol 6-hydroxylase activity
Cross-references: MetaCyc RXN-9224
Specific form of: a 2-(all-trans-polyprenyl)phenol + NADPH + O2 + H(+) = a 3-(all-trans-polyprenyl)benzene-1,2-diol + NADP(+) + H2O (RHEA:55892)

Literature: PMID:23709220, PMID:27822549
